One subsystem of Chang2010_Reduced_Kidney_FBA (BioModels MODEL1011080004), a genome-scale metabolic model of Homo sapiens: 3 reactions and 3 genes.

reaction | equation | compartment | EC | gene rule | PMID
formatedehydrogenase | Formate + Nicotinamide adenine dinucleotide -> CO2 + Nicotinamide adenine dinucleotide - reduced | cytoplasm | 1.2.1.2 | ALDH1L1 | -
acyl-CoAoxidase(hexadecanoyl-CoA),peroxisomal | O2 + Palmitoyl-CoA (n-C16:0CoA) -> Hydrogen peroxide + trans-Hexadec-2-enoyl-CoA | peroxisome | - | (ACOX1) or (ACOX1) | -
peroxisomalacyl-CoAthioesterase | H2O + pristanoyl coa -> Coenzyme A + H+ + pristanic acid | peroxisome | - | ACOT2 | -

Subsystem: Fatty Acid Metabolism